A lipid-related gene of Macaca mulatta (LIPID MAPS Proteome Database).

KEGG pathways: Chemical carcinogenesis; Drug metabolism - cytochrome P450; Metabolic pathways; Metabolism of xenobiotics by cytochrome P450; Retinol metabolism; Steroid hormone biosynthesis
GO function: heme binding (IEA); iron ion binding (IEA); oxidoreductase activity, acting on paired donors, with incorporation or reduction of molecular oxygen, reduced flavin or flavoprotein as one donor, and incorporation of one atom of oxygen (IEA)
Domains: Cytochrome P450; Cytochrome P450, E-class, CYP3A; Cytochrome P450, E-class, group II; Cytochrome P450, conserved site

Name of this entry: CYP3A5, cytochrome P450, family 3, subfamily A, polypeptide 5 (Macaca mulatta).